Endothelial Activation
Inflammation, Infection and Venous Thromboembolism. Meaghan E. Colling, et al. Circ Res. ;128(12):2017-2036. PMC8202069, F1

The quiescent endothelium shown on the left wall of the vein is an antithrombotic surface. Endothelial cells prevent or limit coagulation through expression of heparan sulfate, tissue factor pathway inhibitor (TFPI), CD39, and CD73, as well as release of tissue plasminogen activator (t-PA), prostacyclin and nitric oxide. Additionally, expression of endothelial protein C receptor (EPCR) and thrombomodulin (TM) exert anti-inflammatory effects and negatively regulate thrombin generation. Shown on the right wall of the vein, endothelial cells, in response to injury or functional perturbations, endothelial cells undergo shift to prothrombotic surface. There are increased expression leukocyte adhesion molecules (P- and E-selectin) and tissue factor (TF), loss of vascular integrity and expression of antithrombotic molecules, and production of cytokines. (Illustration credit: Erina He).
